Organism: Homo sapiens
EC: 2.3.2.-
Location: Nucleus; nuclear pore complex
General function: Involved in peptidyl-prolyl cis-trans isomerase activity
Specific function: E3 SUMO-protein ligase which facilitates SUMO1 and SUMO2 conjugation by UBE2I. Involved in transport factor (Ran-GTP, karyopherin)-mediated protein import via the F-G repeat-containing domain which acts as a docking site for substrates. Could also have isomerase or chaperone activity and may bind RNA or DNA. Component of the nuclear export pathway. Specific docking site for the nuclear export factor exportin-1
Domains: TPR_1 (PF00515), zf-RanBP (PF00641), Ran_BP1 (PF00638), IR1-M (PF12185), Pro_isomerase (PF00160)

Associated metabolites:
Guanosine triphosphate

Gene Ontology:
Component: cell part; intracellular
Function: ion binding; isomerase activity; cis-trans isomerase activity; peptidyl-prolyl cis-trans isomerase activity; cation binding; transition metal ion binding; zinc ion binding; catalytic activity; binding; metal ion binding
Process: cellular protein metabolic process; intracellular transport; protein folding; protein metabolic process; transport; metabolic process; establishment of localization; macromolecule metabolic process

References:
PMID 15815621, PMID 19608861, PMID 18669648, PMID 19690332, PMID 18691976, PMID 15302935, PMID 17081983, PMID 19413330, PMID 16964243, PMID 18220336, PMID 18318008, PMID 19007248, PMID 15378033, PMID 15608651, PMID 16620772, PMID 15931224, PMID 16565220, PMID 10078529, PMID 12032081, PMID 16332688, PMID 7775481, PMID 7603572, PMID 7724562, PMID 11792325, PMID 15388847, PMID 18946085, PMID 15826666, PMID 19118815

Protein: E3 SUMO-protein ligase RanBP2 (gene RANBP2, UniProt P49792, HMDBP08534, locus 2q12.3); also called 358 kDa nucleoporin, Nuclear pore complex protein Nup358, Nucleoporin Nup358, Ran-binding protein 2, RanBP2, p270